# HDC
Organism: Homo sapiens

Complexes listed under this subunit:
- Histamine_byHDC: HDC x6 [CellChatDB, CellPhoneDB, PDB; PDB:4e1o, PDB:7eiy, PDB:7eiw, PDB:7eix]